A pathway in Saccharomyces cerevisiae.

Interactions:
- [glycolysis I (from glucose 6-phosphate)] -> 3-phospho-D-glycerate
- 3-phospho-D-glycerate + NAD => 3-Phosphohydroxypyruvate + NADH (catalysed by (SER3, SER33))
- 3-Phosphohydroxypyruvate + L-glutamate => 3-phospho-L-serine + 2-oxoglutarate (catalysed by SER1)
- 3-phospho-L-serine + H₂O => L-serine + phosphate (catalysed by SER2)
- L-serine -> ([cysteine biosynthesis from homocysteine], [glycine biosynthesis I])

Genes and proteins (4): SER3, SER1, SER2, SER33

Metabolites: H₂O, 3-phospho-D-glycerate, 3-phospho-L-serine, 3-Phosphohydroxypyruvate, 2-oxoglutarate, NAD, L-serine, L-glutamate, phosphate, NADH

This is the pathway: Serine biosynthesis
Saccharomyces cerevisiae pathway, WikiPathways WP459
Classified as: serine metabolic pathway; classic metabolic pathway

L-serine biosynthesis is a major metabolic pathway in many organisms. Its end product, L-serine, is not only used in protein synthesis, but also as a precursor for the biosynthesis of glycine, cysteine, tryptophan, and phospholipids. In addition, it directly or indirectly serves as a source of one-carbon units for the biosynthesis of various compounds.

In the pathway described here, which operates in bacteria, yeast, some protists, plant plastids and animals, serine is derived from 3-phospho-D-glycerate, an intermediate of glycolysis.

Regulation of the pathway is mainly accomplished by feedback inhibition of the enzyme that catalyzes the first committed step, SER3/SER33, phosphoglycerate dehydrogenase. The second enzyme in the pathway, SER1, phosphoserine transaminase, requires pyridoxal 5'-phosphate (PLP) as a cofactor and is also required for the biosynthesis of PLP itself. Thus the cell must ensure that the supply of PLP is adequate. Little biochemical work has been done on the final enzyme of the pathway, SER2, phosphoserine phosphatase.

Description from yeastgenome.org.

Linked pathways: cysteine biosynthesis from homocysteine; glycolysis I (from glucose 6-phosphate); glycine biosynthesis I
References:
- L-serine biosynthesis I YeasPathways. URL https://pathway.yeastgenome.org/YEAST/NEW-IMAGE?type=PATHWAY&object=SERSYN-PWY